Model of the pathway to parasitism of the bone microenvironment by prostate cancer
Prostate Cancer and Parasitism of the Bone Hematopoietic Stem Cell Niche. Chunyan Yu, et al. Crit Rev Eukaryot Gene Expr. ;22(2):131-148. PMC3615416, F1

Model of the pathway to parasitism of the bone microenvironment by prostate cancer. Primary tumors represent a heterogeneous population of cancer cells, some of which intravasate into the blood circulation to become circulating tumor cells (CTCs). A subset of CTCs may successfully target the bone microenvironment through such mechanisms as chemotaxis toward CXCL12 (also called stromal-derived factor) through its receptor CXCR4 and then docking to osteoblasts annexin II receptor (AX2R) binding to annexin II (AX2). On docking to the osteoblasts, the PCa cells, similar to hematopoietic stem cells, enter a dormant state. Multiple changes, perhaps in the PCa cells themselves and/or in the bone microenvironment, result in escape from dormancy. The PCa cells may then act as a CSC undergoing both self-renewal and differentiation into clinically detectable metastasis. Host cells, such as macrophages, enter the tumor microenvironment and, through both cell-to-cell interactions and release of various cytokines, influence the progression of tumor growth at the metastatic site.

Possible Homo sapiens genes, matched automatically to the figure's text: ANXA2R, CXCR4, CXCL12
